Oligodendrocyte death, increased leads to Demyelination, increased
Key event relationship 3354, AOP-Wiki
Upstream event: Oligodendrocyte death, increased
Downstream event: Demyelination, increased

Taxa (evidence): Homo sapiens
Sex: Unspecific

Part of:
- Inhibition of neuropathy target esterase leading to delayed neuropathy via lysolecithin cell membrane integration (AOP 543)
- Inhibition of neuropathy target esterase leading to delayed neuropathy via increased inflammation (AOP 544)

Evidence collection:
Literature reviews were conducted by searching through databases including PubMed and Google Scholar. Search terms included “organophosphates”, “OPIDN”, “OPIDP”, and “delayed neuropathy” used in combination with a variety of phrases such as “enzyme inhibition”, “demyelination”, “demyelinating lesions”, “weakness”, and “endogenous substrate.” After establishment of the general outline for the AOP, search terms broadened to commonly include the words “neuropathy target esterase”, “irreversible aging”, “lysolecithin”, “lysophosphatidylcholine”, “inflammation”, “chemokines”, “surfactant”, “membrane disruption”, “oligodendrocyte susceptibility”, and “oligodendrocyte death.” Exclusion criteria included publications that focused on nervous tissue damage that did not involve changes to oligodendrocytes or myelin considering that this pathway focused on a single mechanism of a larger overall AOP network, and the goal was to specifically focus on progression of demyelination causing delayed neuropathy. Additional resources were also identified in the references of publications explored during database searches and were used to further develop KEs.

Weight of evidence:
In many cases reduced oligodendrocyte counts overlaps closely with regions of demyelination following cellular imaging of in vitro tests (Felts, et al., 2005). Once oligodendrocytes have been killed, their myelin membranes begin to disintegrate as well leaving axons of the CNS exposed and vulnerable to damage (Birgbauer, Rao, & Webb, 2004).

Biological plausibility:
In many cases reduced oligodendrocyte counts overlaps closely with regions of demyelination following cellular imaging of in vitro tests (Felts, et al., 2005). This relationship is inherent because the myelin sheaths are a part of oligodendrocyte cell membranes, and therefore the health of the myelin is supported by the oligodendrocyte which it originates from (Höftberger & Lassmann, 2017). In this way, oligodendrocyte death can promote dysfunction of the nervous system through the subsequent loss of myelin sheaths along axons.

Uncertainties and inconsistencies:
It is possible that demyelination can either originate from death of oligodendrocytes or from direct targeting of myelin itself. Elevated LPC and subsequent events have been largely identified as being able to act on the myelin by cell membrane integration leading some papers to conclude that LPC acts as a primary myelinotoxic compound (Duncan & Radcliff, 2016). However, more recent evidence has showed that the inflammatory response stimulated by LPC can instigate oligodendrocyte death directly as a contributor to the process of demyelination (Plemel, et al., 2018).

Feedback loops:
In reality, oligodendrocyte death and demyelination are likely happening simultaneously and perpetuating each other’s progression. Together, oligodendrocyte death and direct harm of myelin are monitored by overall demyelination patterns as a major hallmark of OPIDN toxicity leading to delayed neuropathy (Barnes & Denz, 1953; Hoffman, Sileo, & Murray, 1984; Wang, Yang, Jiang, & Wu, 2019).

References:
Barnes, J. M., & Denz, F. A. (1953). Experimental demyelination with organo-phosphorus compounds. Journal of Pathology and Bacteriology, 65(2), 597-605.
Birgbauer, E., Rao, T. S., & Webb, M. (2004). Lysolecithin induces demyelination in vitro in a cerebellar slice culture system. Journal of Neuroscience Research, 78(2), 157-166.
Duncan, I. D., & Radcliff, A. B. (2016). Inherited and acquired disorders of myelin: The underlying myelin pathology. Experimental Neurology, 283, 452-475.
Felts, P. A., Woolston, A.-M., Fernando, H. B., Asquith, S., Gregson, N. A., Mizzi, O. J., & Smith, K. J. (2005). Inflammation and primary demyelination induced by the intraspinal injection of lipopolysaccharide. Brain, 128(7), 1649–1666.
Hoffman, D. J., Sileo, L., & Murray, H. C. (1984). Subchronic organophosphorus ester-induced delayed neurotoxicity in mallards. Toxicology and Applied Pharmacology, 75(1), 128-136.
Höftberger, R., & Lassmann, H. (2017). Inflammatory demyelinating diseases of the central nervous system. Handbook of Clinical Neurology, 145, 263–283.
Plemel, J. R., Michaels, N. J., Weishaupt, N., Caprariello, A. V., Keough, M. B., Rogers, J. A., . . . Yong, V. W. (2018). Mechanisms of lysophosphatidylcholine-induced demyelination: A primary lipid disrupting myelinopathy. Glia, 66(2), 327-347.
Wang, P., Yang, M., Jiang, L., & Wu, Y.-J. (2019). A fungicide miconazole ameliorates tri-o-cresyl phosphate-induced demyelination through inhibition of ErbB/Akt pathway. Neuropharmacology, 148, 31-39.